EDNRA
Organism: Homo sapiens
Protein name: Endothelin-1 receptor

Ligands in cell-cell communication lists:
1. EDN1 (Endothelin-1): listed by Baccin 2019 (via LIANA), CellCall (via LIANA), CellChatDB (via LIANA), CellChatDB v2, CellPhoneDB v5, CellTalkDB, Cellinker (via LIANA), ConnectomeDB2025, EMBRACE (via LIANA), Guide to Pharmacology (via LIANA), HPMR (via LIANA), ICELLNET (via LIANA), ICELLNET v2, Kirouac 2010 (via LIANA), LIANA consensus, LRdb, NicheNet v1, NicheNet v2, OmniPath ligrecextra, Pavlicev 2017, Ramilowski 2015, Raredon 2019, connectomeDB2020, iTALK; EDN signalling; secreted signaling; KEGG: hsa04080; Signaling by Endothelin; ligand-receptor; Vasoconstrictor peptide; secreted ligand; literature supported; stimulation; Vasoactive; PMID 15629009, 8440682, 7647976, 9082970, 10770212, 36882417, 16597412, 23597562, 6479761, 90829707, 7509919, 16713569
2. EDN2 (Endothelin-2): listed by Baccin 2019 (via LIANA), CellCall (via LIANA), CellChatDB (via LIANA), CellChatDB v2, CellPhoneDB (via LIANA), CellPhoneDB v5, CellTalkDB, Cellinker (via LIANA), ConnectomeDB2025, EMBRACE (via LIANA), Guide to Pharmacology (via LIANA), ICELLNET (via LIANA), ICELLNET v2, Kirouac 2010 (via LIANA), LIANA consensus, LRdb, NicheNet v1, NicheNet v2, OmniPath ligrecextra, Pavlicev 2017, Ramilowski 2015, connectomeDB2020, iTALK; EDN signalling; secreted signaling; KEGG: hsa04080; Signaling by Endothelin; ligand-receptor; Vasoconstrictor peptide; secreted ligand; inferred from the human pair; literature supported; stimulation; PMID 15629009, 8440682, 2175397, 9082970, 7647976
3. EDN3 (Endothelin-3): listed by Baccin 2019 (via LIANA), CellCall (via LIANA), CellChatDB (via LIANA), CellChatDB v2, CellPhoneDB v5, CellTalkDB, Cellinker (via LIANA), ConnectomeDB2025, EMBRACE (via LIANA), ICELLNET v2, LIANA consensus, LRdb, NicheNet v1, NicheNet v2, OmniPath ligrecextra, Pavlicev 2017, Qiao 2014, Ramilowski 2015, connectomeDB2020, iTALK; EDN signalling; secreted signaling; KEGG: hsa04080; Signaling by Endothelin; ligand-receptor; Vasoconstrictor peptide; secreted ligand; literature supported; predicted; PMID 15629009, 8440682, 11982704, 16189514
4. GNAI2 (Guanine nucleotide-binding protein G(i) subunit alpha-2): listed by CellTalkDB, EMBRACE (via LIANA), LIANA consensus, LRdb, OmniPath ligrecextra, Ramilowski 2015, connectomeDB2020, iTALK; plasma membrane ligand; literature supported; PMID 26198319, 32196115, 7882989, 16189514
5. LTA (Lymphotoxin-alpha): listed by EMBRACE (via LIANA), LRdb, OmniPath ligrecextra, Ramilowski 2015, iTALK; putative
6. (-)-Morphine: listed by MetaLinksDB; metabolite binding; score 458
7. 2-Arachidonyl Glycerol ether: listed by MetaLinksDB; metabolite binding; score 205
8. AGT (Angiotensinogen): listed by NicheNet v1; predicted
9. ANXA1 (Annexin A1): listed by NicheNet v1; predicted
10. APP (Amyloid-beta precursor protein): listed by NicheNet v1; predicted
11. AVP (Vasopressin-neurophysin 2-copeptin): listed by NicheNet v1; predicted
12. Acetaldehyde: listed by MetaLinksDB; metabolite binding; score 322
13. Acetylcholine: listed by MetaLinksDB; metabolite activation; score 945
14. Adenosine: listed by MetaLinksDB; metabolite binding; score 397
15. Alfentanil: listed by MetaLinksDB; metabolite binding; score 273
16. Amitriptyline: listed by MetaLinksDB; metabolite binding; score 286
17. Amoxapine: listed by MetaLinksDB; metabolite binding; score 214
18. Amphetamine: listed by MetaLinksDB; metabolite binding; score 275
19. Anandamide: listed by MetaLinksDB; metabolite binding; score 279
20. CCK (Cholecystokinin): listed by NicheNet v1; predicted
21. Carvedilol: listed by MetaLinksDB; metabolite binding; score 274
22. Chlorpromazine: listed by MetaLinksDB; metabolite binding; score 267
23. Ciprofloxacin: listed by MetaLinksDB; metabolite binding; score 282
24. Clenbuterol: listed by MetaLinksDB; metabolite binding; score 276
25. Cyclohexylamine: listed by MetaLinksDB; metabolite binding; score 307
26. D-Mannose: listed by MetaLinksDB; metabolite binding; score 322
27. Desipramine: listed by MetaLinksDB; metabolite binding; score 280
28. Dopamine: listed by MetaLinksDB; metabolite binding; score 353
29. F2 (Prothrombin): listed by NicheNet v1; predicted
30. GAST (Gastrin): listed by NicheNet v1; predicted
31. GCG (Pro-glucagon): listed by NicheNet v1; predicted
32. GHRL (Appetite-regulating hormone): listed by NicheNet v1; predicted
33. GNRH1 (Progonadoliberin-1): listed by NicheNet v1; predicted
34. GRP (Gastrin-releasing peptide): listed by NicheNet v1; predicted
35. Glycine: listed by MetaLinksDB; metabolite binding; score 283
36. HCRT (Hypocretin neuropeptide precursor): listed by NicheNet v1; predicted
37. Histamine: listed by MetaLinksDB; metabolite binding; score 941; metabolite activation
38. KISS1 (Metastasis-suppressor KiSS-1): listed by NicheNet v1; predicted
39. KNG1 (Kininogen-1): listed by NicheNet v1; predicted
40. NMB (Neuromedin-B): listed by NicheNet v1; predicted
41. NMS (Neuromedin-S): listed by NicheNet v1; predicted
42. NMU (Neuromedin-U): listed by NicheNet v1; predicted
43. NPFF (Pro-FMRFamide-related neuropeptide FF): listed by NicheNet v1; predicted
44. NPS (Neuropeptide S): listed by NicheNet v1; predicted
45. NTS (Neurotensin/neuromedin N): listed by NicheNet v1; predicted
46. Norepinephrine: listed by MetaLinksDB; metabolite binding; score 966
47. Nortriptyline: listed by MetaLinksDB; metabolite binding; score 286
48. OXT (Oxytocin-neurophysin 1 proprotein): listed by NicheNet v1; predicted
49. Oxymetazoline: listed by MetaLinksDB; metabolite binding; score 270
50. PA(16:0/16:0): listed by MetaLinksDB; metabolite binding; score 322
51. PE(16:0/16:0): listed by MetaLinksDB; metabolite binding; score 322
52. PMCH (Pro-MCH): listed by NicheNet v1; predicted
53. PROK1 (Prokineticin-1): listed by NicheNet v1; predicted
54. PROK2 (Prokineticin-2): listed by NicheNet v1; predicted
55. Palmitic acid: listed by MetaLinksDB; metabolite binding; score 945; metabolite activation
56. Polyoxyethylene 40 monostearate: listed by MetaLinksDB; metabolite binding; score 287
57. Prazosin: listed by MetaLinksDB; metabolite binding; score 426
58. Prostaglandin E1: listed by MetaLinksDB; metabolite binding; score 271
59. Prostaglandin E2: listed by MetaLinksDB; metabolite binding; score 945
60. QRFP (Orexigenic neuropeptide QRFP): listed by NicheNet v1; predicted
61. Retinal: listed by MetaLinksDB; metabolite binding; score 322
62. SAA1 (Serum amyloid A-1 protein): listed by NicheNet v1; predicted
63. Serotonin: listed by MetaLinksDB; metabolite binding; score 928
64. Sulfamethoxazole: listed by MetaLinksDB; metabolite binding; score 234
65. TAC1 (Protachykinin-1): listed by NicheNet v1; predicted
66. TAC3 (Tachykinin-3): listed by NicheNet v1; predicted
67. TRH (Pro-thyrotropin-releasing hormone): listed by NicheNet v1; predicted
68. Tamsulosin: listed by MetaLinksDB; metabolite binding; score 325
69. Thioproperazine: listed by MetaLinksDB; metabolite binding; score 275
70. Thromboxane A2: listed by MetaLinksDB; metabolite inhibition; score 959
71. Thymidine: listed by MetaLinksDB; metabolite binding; score 279
72. Trazodone: listed by MetaLinksDB; metabolite binding; score 209
73. Trehalose: listed by MetaLinksDB; metabolite binding; score 322
74. UTS2 (Urotensin-2): listed by NicheNet v1; predicted
75. UTS2B (Urotensin-2B): listed by NicheNet v1; predicted
76. Uridine 5'-diphosphate: listed by MetaLinksDB; metabolite binding; score 917
77. Valsartan: listed by MetaLinksDB; metabolite binding; score 417; metabolite activation
78. XCL1 (Lymphotactin): listed by NicheNet v1; predicted
79. XCL2 (Cytokine SCM-1 beta): listed by NicheNet v1; predicted
80. beta-Ionone: listed by MetaLinksDB; metabolite binding; score 322
81. endothelin 1 (EDN1): listed by Kirouac 2010
82. endothelin 2 (EDN2): listed by Kirouac 2010